Ortholog: 5S ribosomal RNA
KEGG ortholog K01985
Symbol: 5SrRNA, rrf

Pathways
* Ribosome (map03010)

Functional classification
* KEGG Orthology (KO) > Brite Hierarchies > Protein families: genetic information processing > Ribosome
* KEGG Orthology (KO) > Brite Hierarchies > RNA family > Non-coding RNAs
* Ribosome > Ribosomal RNAs > Prokaryotes
* Non-coding RNAs > Ribosomal RNA > Large subunit rRNA

Genes in model organisms
* Escherichia coli K-12 MG1655: rrfH, rrfG, rrfF, rrfD, rrfC, rrfA, rrfB, rrfE
* Bacillus subtilis subsp. subtilis 168: rrnW-5S, rrnE-5S, rrnI-5S, rrnD-5S, rrnB-5S, rrnH-5S, rrnA-5S, rrnG-5S, rrnO-5S, rrnJ-5S
* Mycobacterium tuberculosis H37Rv: rrf
* Pseudomonas aeruginosa PAO1: PA0668.5, PA4280.1, PA4690.1, PA5369.1
* Synechocystis sp. PCC 6803: rrn5Sa, rrn5Sb
